Caption: SR-B1 signaling pathway for normal hypoxia-induced angiogenesis. Interaction of HDL and SR-B1 activates the PI3K/Akt pathway leading to HIF-1α translocation to the nucleus and transcription of VEGF. HDL treatment and over-expression of SR-B1 has been shown to activate the PI3K/Akt pathway in tumor cells and stimulate proliferation and migration.
Paper: Targeting the SR-B1 Receptor as a Gateway for Cancer Therapy and Imaging. Linda K. Mooberry, et al. Front Pharmacol. 2016;7:466. PMC5156841, F2
Pathway figure: SR-B1 signaling pathway for normal hypoxia-induced angiogenesis
